3-(4-hydroxyphenyl)lactate (Homo sapiens): relations recorded in Recon X
These relations were computed from reaction records, so a cited paper may support only one of the underlying steps.

3-(4-hydroxyphenyl)lactate is produced from 3-(4-hydroxyphenyl)pyruvate [PMID 11583838, 12232327].
3-(4-hydroxyphenyl)lactate is used to produce trans-4-coumarate [PMID 11583838, 12232327].